Protein: MAP4K1 (mitogen-activated protein kinase kinase kinase kinase 1)
Species: Homo sapiens
Database: PhosphoSitePlus regulatory sites
Protein type: EC 2.7.11.1; KINASE; Kinase, protein; Protein kinase, STE; Protein kinase, Ser/Thr (non-receptor)
UniProt: Q92918

Modified sites with a known effect (4):
- T165 phosphorylation: ISAQIGAtLARRLSF | domain Pkinase | function: protein degradation; enzymatic activity, induced | process: transcription, altered | PMID 15743830; 24362026
- S171 phosphorylation: ATLARRLsFIGTPYW | domain Pkinase | function: protein degradation; enzymatic activity, induced | process: transcription, altered | PMID 15743830; 24362026
- T175 phosphorylation: RRLSFIGtPYWMAPE | domain Pkinase | function: protein degradation; enzymatic activity, induced | process: transcription, altered | PMID 15743830; 24362026
- T355 phosphorylation: ETRPPANtARLQPPR | function: ubiquitination | PMID 24362026
